Compound: Deoxylimononic acid D-ring-lactone
KEGG compound C04251

Properties:
Formula: C26H34O9
Exact mass: 490.2203
Mol weight: 490.5428

Reactions:
Deoxylimonate + H2O <=> Deoxylimononic acid D-ring-lactone (R03803, EC 3.1.1.46)

Cross-references:
PubChem: 6916
ChEBI: 15787
NIKKAJI: J2.747.872G
